(S)-tetrahydroprotoberberine N-methyltransferase
Rhea reaction RHEA:76067

Enzyme classification: EC 2.1.1.122, (S)-tetrahydroprotoberberine N-methyltransferase
Equation: an (S)-7,8,13,14-tetrahydroprotoberberine + S-adenosyl-L-methionine = an (S)-cis-N-methyl-7,8,13,14-tetrahydroprotoberberine + S-adenosyl-L-homocysteine
Participants:
- an (S)-7,8,13,14-tetrahydroprotoberberine: CHEBI:194528; formula C17H13NO4R4, charge 0; SMILES *Oc1cc2c(cc1O*)[C@@H]1Cc3ccc(O*)c(O*)c3CN1CC2
- S-adenosyl-L-methionine [S-adenosyl-L-methionine zwitterion]: CHEBI:59789; formula C15H23N6O5S, charge 1; SMILES C[S+](CC[C@H]([NH3+])C(=O)[O-])C[C@H]1O[C@@H](n2cnc3c(N)ncnc32)[C@H](O)[C@@H]1O
- an (S)-cis-N-methyl-7,8,13,14-tetrahydroprotoberberine: CHEBI:194529; formula C18H16NO4R4, charge 1; SMILES *Oc1cc2c(cc1O*)[C@@H]1Cc3ccc(O*)c(O*)c3C[N@+]1(C)CC2
- S-adenosyl-L-homocysteine [S-adenosyl-L-homocysteine zwitterion]: CHEBI:57856; formula C14H20N6O5S, charge 0; SMILES Nc1ncnc2c1ncn2[C@@H]1O[C@H](CSCC[C@H]([NH3+])C(=O)[O-])[C@@H](O)[C@H]1O
Reaction SMILES (left to right): *OC1=C(O*)C=C2C(=C1)CCN1CC3=C(C=CC(O*)=C3O*)C[C@@]21[H].C[S+](CC[C@H]([NH3+])C(=O)[O-])C[C@H]1O[C@@H](N2C=NC3=C2N=CN=C3N)[C@H](O)[C@@H]1O>>*OC1=C(O*)C=C2C(=C1)CC[N@@+]1(C)CC3=C(C=CC(O*)=C3O*)C[C@@]21[H].NC1=NC=NC2=C1N=CN2[C@@H]1O[C@H](CSCC[C@H]([NH3+])C(=O)[O-])[C@@H](O)[C@H]1O
Status: approved, chemically balanced.
Gene Ontology function: GO:0030782 (S)-tetrahydroprotoberberine N-methyltransferase activity
Cross-references: MetaCyc RXN-23969
Comment: Published in: Rueffer, M., Zumstein, G., Zenk, M.H. Partial purification and characterization of S-adenosyl-L-methionine:(S)-tetrahydroprotoberberine cis-N-methyltransferase from suspension-cultured cells of Eschscholtzia and Corydalis. Phytochemistry 29 (1990) 3727–3733. DOI:10.1016/0031-9422(90)85321-6
General form of 4 reaction(s):
- (S)-canadine + S-adenosyl-L-methionine = (S)-cis-N-methylcanadine + S-adenosyl-L-homocysteine (RHEA:12805)
- (S)-stylopine + S-adenosyl-L-methionine = (S)-cis-N-methylstylopine + S-adenosyl-L-homocysteine (RHEA:75975)
- (S)-tetrahydropalmatine + S-adenosyl-L-methionine = (S)-cis-N-methyltetrahydropalmatine + S-adenosyl-L-homocysteine (RHEA:76047)
- (S)-scoulerine + S-adenosyl-L-methionine = (S)-cis-N-methylscoulerine + S-adenosyl-L-homocysteine (RHEA:76051)

Enzymes curated in Swiss-Prot (1 proteins, 1 organisms):
- Papaver somniferum (Opium poppy): PODA, Protopine O-dealkylase (D4N501; experimental; PMID:23928311)

Literature: PMID:17389594, PMID:19624470
